Pathway figure: A calmodulin like EF hand protein positively regulates oxalate decarboxylase expression by interacting with E-box elements of the promoter
Paper: A calmodulin like EF hand protein positively regulates oxalate decarboxylase expression by interacting with E-box elements of the promoter. Ayushi Kamthan, et al. Sci Rep. 2015;5:14578. PMC4600981, F8
Possible Homo sapiens genes, matched automatically to the figure's text: KRIT1, CA2, THRA, PPP3CB, PPP3R2, PPP3CC, THRB, PPP3R1, PPP3CA

Caption: Oxalic acid, in the extracellular medium might result in the change in concentration of cytosolic Ca2+ that might activate FvCamlp via calmodulin/calcineurin mediated Ca2+signaling pathway leading to OXDC transcription. Blocking of this signalling pathway either by use of calmodulin (CaM) inhibitor (W-7) or siRNA specific to FvCaMLP leads to significant downregulation of OXDC in presence of oxalic acid. Besides oxalic acid also being an organic acid creates low pH stress, leading to activation of an additional low pH response pathway which might turn on the OXDC transcription through low pH response factor (LPRF). In presence of any other general acid like HCl, only low pH response pathway gets activated and calcium signaling pathway is probably not involved. LPRE, Low pH response element.
